MNXR197171: RXN-9559.c

Reaction: formaldehyde + 4-hydroxy-5-methyl-3-2H-furanone = 4-hydroxy-5-methyl-2-methylenefuran-3(2H)-one + H2O
Mass and charge balanced.
Compounds:
- formaldehyde (MNXM1364673; chebi:16842), CH2O, charge 0, SMILES [H]C([H])=O
- 4-hydroxy-5-methyl-3-2H-furanone (MNXM1370624; seedM:cpd15486), C5H6O3, charge 0, SMILES CC1OC=C(O)C1=O
- 4-hydroxy-5-methyl-2-methylenefuran-3(2H)-one (MNXM726035; chebi:76245), C6H6O3, charge 0, SMILES C=C1OC(C)=C(O)C1=O
- H2O (WATER; mnx:WATER), H2O, charge 0, SMILES [H]O[H]

The same reaction in each source database:
- ModelSEED rxn25664 (RXN-9559.c): Formaldehyde + H+ + 4-hydroxy-5-methyl-3-2H-furanone = H2O + (2E)-ethylidene-4-hydroxy-5-methyl-3(2H)-furanone
